Comprehensive analysis of age‐specific liver ECM molecules and receptor‐mediated signalling pathways in rats
Deciphering Age‐Dependent ECM Remodelling in Liver: Proteomic Profiling and Its Implications for Aging and Therapeutic Targets. Juan Liu, et al. Cell Prolif. 2025 Sep;58(9). PMC12414644, F3

Comprehensive analysis of age‐specific liver ECM molecules and receptor‐mediated signalling pathways in rats. Left, the interactions between soluble factors and core matrix components essential for liver development. These interactions are crucial for the early establishment of liver structure and function. The complex network of interactions between hepatic cell receptors and ECM molecules is described. Right, KEGG analysis reveals potential signalling pathways triggered by receptor‐ECM interactions

Text mining of the figure suggests these Homo sapiens genes: ANXA6, ANXA11, LGALS3, LGALS2, COL6A6, COL5A2, NID1, CTSB, CELA2A, CTSH, CTSA, CSTB, CTSF, DCN, ITIH3, CTSD, LGALS1, LUM, FREM2, ANXA2, PRG2, AGT, PF4, FBN1, LAMB1, DPT, PLXNB2, C1QB, LAMB2, CTSO, FGF2, ELANE, FPR3, ITGA2, THBS1, A2M, EMILIN1, COLEC11, ITGA3, ITGA8, ITGA1, CD44, CD47, KDR, SERPINB9, HPX, SDC1, SDC4, F10, TGM2, F9, FGG, IGF2R, TGFBI, VTN, TINAGL1, VWA1, LAMA2, F2, FGL2, COL15A1, MASP1, FGB, ANXA3, ANGPT4, FGA, ADIPOR1, VCAN, ADIPOQ, COL4A4, ADIPOR2
